Characterised fungal biosynthetic genes: rugulosin A (FunBGCs)

Organism: Talaromyces sp. YE3016

Genes, in cluster order
- rugH (QZS37288.1; 332 aa, +): aldo-keto reductase RugH

References: PMID 34432466